# arb1

Organism: Schizosaccharomyces pombe
Source: Gene Ontology annotations (PomBase)

Repressed targets (1):
- ago1 (SPCC736.11), argonaute: target of ribonuclease inhibitor activity, direct assay, PMID 17310250; target of endoribonuclease inhibitor activity, direct assay, PMID 17310250

Regulator gene: SPAC140.03, argonaute inhibitor protein 1
